Ortholog: integrin alpha 1
KEGG ortholog K06480
Symbol: ITGA1, CD49a

## Pathways
* PI3K-Akt signaling pathway (map04151)
* Focal adhesion (map04510)
* ECM-receptor interaction (map04512)
* Integrin signaling (map04518)
* Hematopoietic cell lineage (map04640)
* Regulation of actin cytoskeleton (map04810)
* Cytoskeleton in muscle cells (map04820)
* Human papillomavirus infection (map05165)
* Hypertrophic cardiomyopathy (map05410)
* Arrhythmogenic right ventricular cardiomyopathy (map05412)
* Dilated cardiomyopathy (map05414)

## Functional classification
* KEGG Orthology (KO) > Brite Hierarchies > Protein families: signaling and cellular processes > Exosome
* KEGG Orthology (KO) > Brite Hierarchies > Protein families: signaling and cellular processes > Cell adhesion molecules
* KEGG Orthology (KO) > Brite Hierarchies > Protein families: signaling and cellular processes > CD molecules
* Exosome > Exosomal proteins > Exosomal proteins of other body fluids (saliva and urine)
* Cell adhesion molecules > Integrins > Integrin alpha subunits
* CD molecules > Proteins

## Genes in model organisms
* Homo sapiens (human): ITGA1
* Mus musculus (house mouse): Itga1
* Rattus norvegicus (rat): Itga1
* Danio rerio (zebrafish): itga1

## References
* Mattila E et al. Negative regulation of EGFR signalling through integrin-alpha1beta1-mediated activation of protein tyrosine phosphatase TCPTP. Nat Cell Biol 7:78-85 (2005) doi:10.1038/ncb1209
* Briesewitz R et al. Expression of native and truncated forms of the human integrin alpha 1 subunit. J Biol Chem 268:2989-96 (1993) PMID:8428973
